Organism: Homo sapiens

Steps, following the curated links (steps without a link are placed after those that make their inputs):

Step 1: Vamp And trans-Golgi Network AP-1 Binding Coupled With Cargo Capture On Lysosome Vesicle Destined Golgi Membrane
Reaction: ARRB1 [cytosol] + Lysosome Destined Cargo [Golgi membrane] + Vamp [Golgi membrane] + AP-1 Complex [cytosol] + Lysosome Destined Cargo [Golgi lumen] + Arf1-GTP [Golgi membrane] -> Lysosome Destined Cargo:AP-1:Arf1-GTP:beta-Arrestin-1:Vamp Complex [Golgi membrane]
Once AP-1 is recruited to the trans-Golgi Network membrane the complex of functional vesicle building proteins is joined by the cargo that will be within that vesicle. As with other types of vesicles the cargo itself is part of the vesicle development. Here the cargo is destined for the lysosome membrane. It is at this stage that a specific Synaptobrevin (Vamp) molecule also joins the complex. It should be noted that only certain Vamp molecules will be found with specific cargo molecules on the newly forming vesicles. However here we represent this reaction in bulk, without specific Vamp and cargo molecule pairings.
Where:
  Lysosome Destined Cargo = any of M6PR, BLOC1S1
  Vamp = any of VAMP2, VAMP7, VAMP8
  AP-1 Complex = complex of AP-1 mu, AP1G1, AP1B1, AP-1 sigma
  AP-1 mu = any of AP1M1, AP1M2
  AP-1 sigma = any of AP1S1, AP1S2, AP1S3
  Arf1-GTP = complex of GTP, Arf1
  Lysosome Destined Cargo:AP-1:Arf1-GTP:beta-Arrestin-1:Vamp Complex = complex of ARRB1, Vamp, Lysosome Destined Cargo, AP-1 Complex, Lysosome Destined Cargo, Arf1-GTP
References, PMID: 17116749, 11694590, 11994746
Follows, from another pathway: trans-Golgi Network Coat Activation
Followed by: step 2

Step 2: trans-Golgi Network Lysosome Vesicle Destined Membrane Coat Assembly
Reaction: 52 Lysosome Destined Cargo:AP-1:Arf1-GTP:beta-Arrestin-1:Vamp Complex [Golgi membrane] + 48 Clathrin Triskelion [cytosol] + DNM2 [cytosol] + SH3GL2 [cytosol] -> Lysosome Destined Cargo:AP-1:Beta-arrestin:Vamp:Clathrin Triskelion:Dynamin:Endophilin Complex [Golgi membrane] + 52 Arf1-GDP [cytosol] + 52 Pi [cytosol]
Once the basic components of the docking complex are assembled with one end of AP-1 bound to cargo molecules, the other end binds to clathrin. Clathrin triskelions polymerize into hexagons and pentagons, forming a cage, which leads to membrane deformation. This polymerization step drives the sculpting of the lysosome vesicle. Here only 5 clathrin triskelions are represented, though in reality many more would be involved in sculpting an entire vesicle.
Where:
  Clathrin Triskelion = complex of 3 CLTC-1, 3 CLTA-1
  Lysosome Destined Cargo:AP-1:Beta-arrestin:Vamp:Clathrin Triskelion:Dynamin:Endophilin Complex = complex of 48 Clathrin Triskelion, SH3GL2, DNM2, 52 Lysosome Destined Cargo:AP-1:beta-Arrestin-1:Vamp Complex
  Lysosome Destined Cargo:AP-1:beta-Arrestin-1:Vamp Complex = complex of ARRB1, Vamp, Lysosome Destined Cargo, AP-1 Complex, Lysosome Destined Cargo
  Arf1-GDP = complex of Arf1, GDP
References, PMID: 11994746, 10394364
Followed by: step 3

Step 3: trans-Golgi Network Lysosomal Vesicle Scission
Reaction: Lysosome Destined Cargo:AP-1:Beta-arrestin:Vamp:Clathrin Triskelion:Dynamin:Endophilin Complex [Golgi membrane] + GTP [cytosol] -> DNM2 [cytosol] + GDP [cytosol] + Lysosome Cargo:AP-1:Beta-arrestin:Clathrin Triskelion:Vamp Complex [lysosomal membrane] + Pi [cytosol] + SH3GL2 [cytosol]
Enzyme or catalyst: Lysosome Destined Cargo:AP-1:Beta-arrestin:Vamp:Clathrin Triskelion:Dynamin:Endophilin Complex [Golgi membrane], GTPase activity (active unit: DNM2) (EC 3.6.5.-)
Dynamin is recruited to the growing lysosome destined vesicle and, under conditions that interfere with its GTPase activity, dynamin forms a collar or ring around the neck of the budding vesicle. It is unclear whether dynamin acts as a mechanochemical transducer to generate fission or as a recruiter to attach other proteins that are directly responsible for the fission step. Lipid-modifying enzymes such as endophilin are also involved in vesicle formation. Endophilin is an acyltransferase that interacts with dynamin and that generates lysophosphatidic acid. The current view is that this reaction produces a negative curvature at the neck of the vesicle.
Where:
  Lysosome Cargo:AP-1:Beta-arrestin:Clathrin Triskelion:Vamp Complex = complex of 52 Vamp, 48 Clathrin Triskelion, 52 AP-1 Complex, 52 Lysosome Cargo, 52 ARRB1, 52 Lysosome Cargo
  Lysosome Cargo = any of M6PR, BLOC1S1
References, PMID: 8670264, 11994746, 11604418
Followed by: step 4

Step 4: trans-Golgi Network Derived Lysosomal Vesicle Uncoating
Reaction: Lysosome Cargo:AP-1:Beta-arrestin:Clathrin Triskelion:Vamp Complex [lysosomal membrane] + HSC70:Auxillin Complex [cytosol] + ATP [cytosol] -> 52 Vamp [lysosomal membrane] + 52 ARRB1 [cytosol] + 48 Clathrin Triskelion [cytosol] + ADP [cytosol] + Pi [cytosol] + 52 AP-1 Complex [cytosol] + HSC70:Auxillin Complex [cytosol] + 52 Lysosome Cargo [lysosomal membrane] + 52 Lysosome Cargo [lysosomal lumen]
The heat shock protein Hsc70 and auxilin, a J-domain containing protein, are responsible for clathrin disassembly through an ATP-dependent reaction. This uncoating step may be a point in the pathway subject to regulation. This final step releases the vesicle from the clathrin cage. The vesicle still contatins a specific Vamp molecule, part of the targeting and fusion mechanism that delivers the vesicle to its ultimate destination. This vesicle also contains its cargo, membrane proteins embeded in the lysosome membrane.
Where:
  HSC70:Auxillin Complex = complex of DNAJC6, HSPA8(2-646)
References, PMID: 8524399, 8374173, 16155256, 17116749, 11994746
Leads on, in another pathway, to: Vamp7 associated Lysosome to Plasma membrane transport

Step 5: AP4 binds APP
Reaction: APP(18-770) + AP4 complex -> AP4:APP
Takes place in: trans-Golgi network membrane
The family of heterotetrameric adaptor protein (AP) complexes function as vesicle coat components, involved in targeting cargo proteins from post-Golgi compartments to the endosomal-lysosomal system. Adaptor protein 4 (AP4) is the most recently discovered and least characterised member of this family. AP4 consists of four subunits; two large adaptins (AP4E1 and AP4B1), a medium adaptin (AP4M1) and a small adaptin (AP4S1). The medium (mu) adaptins of all AP complexes can recognise and interact with tyrosine-based (YXXphi) sorting signals found within the cytoplasmic tails of integral membrane proteins (Aguilar et al. 2001, Hirst et al. 1999). The amyloid precursor protein (APP), implicated in Alzheimer's disease, contains such a signal in its cytoplasmic tail. It can therefore bind to AP4M1 of the AP4 complex and subsequently, be transported from the trans-Golgi network (TGN) to endosomes, thereby reducing amyloidogenic processing of the protein. Disruption of the this interaction decreases localisation of APP to endosomes and enhances gamma-secretase-catalysed cleavage of APP to the pathogenic amyloid-beta peptide (Burgos et al. 2010).
Defects in AP4M1 can cause cerebral palsy, spastic quadriplegic 3 (CPSQ3; MIM:612936), a non-progressive disorder of movement and/or posture resulting from defects in CNS development (Verkerk et al. 2009). Defects in AP4S1 can cause cerebral palsy, spastic quadriplegic 6 (CPSQ6; MIM:614067), a neurodevelopmental disorder characterised by hypertonia and spasticity, and severe mental retardation with poor or absent speech development (Abou Jamra et al. 2011).
Where:
  AP4 complex = complex of AP4E1, AP4M1, AP4S1, AP4B1
  AP4:APP = complex of APP(18-770), AP4 complex
References, PMID: 21620353, 20230749, 10436028, 11139587, 19559397

Step 6: AP4 transports APP from trans-Golgi network to endosome lumen
Reaction: AP4:APP [trans-Golgi network membrane] -> AP4:APP [endosome lumen]
Enzyme or catalyst: AP4:APP [trans-Golgi network membrane], transmembrane protein transporter activity (active unit: AP4M1)
AP-4 complex subunit mu-1 (AP4M1) can recognise and interact with tyrosine-based (YXXphi) sorting signals found within the cytoplasmic tails of integral membrane proteins such as the amyloid precursor protein (APP), implicated in Alzheimer's disease. Once bound to AP4M1, APP is transported from the trans-Golgi network (TGN) to endosomes, thereby reducing amyloidogenic processing of the protein. Disruption of this interaction decreases localisation of APP to endosomes and enhances gamma-secretase-catalysed cleavage of APP to the pathogenic amyloid-beta peptide (Burgos et al. 2010).
References, PMID: 20230749

Step 7: CLAT:AP1:CLVS bind PI(3,5)P2
Reaction: PI(3,5)P2 [lysosomal membrane] + CLAT:AP1:CLVS [trans-Golgi network membrane] -> CLAT:AP1:CLVS:PI(3,5)P2 [clathrin-coated endocytic vesicle]
Clathrin-coated vesicles (CCVs) originating from the trans-Golgi network (TGN) provide a major transport pathway from the secretory system to endosomes/lysosomes. Clavesin 1 and 2 (CLVS1 and 2) are enriched on CCVs and form a complex with clathrin heavy chain (CHC) and adaptor protein-1 (AP1) complex, major coat components of TGN-derived CCVs. The complex can bind phosphatidylinositol 3,5-bisphosphate (PIP2), a phospholipid localised to late endosomes and lysosomes. This interaction is thought to assist the transport of cytosolic cargo proteins to the endosomal network (Katoh et al. 2009).
Where:
  PI(3,5)P2 = 1-phosphatidyl-1D-myo-inositol 3,5-bisphosphate(5-)
  CLAT:AP1:CLVS = complex of 3xCLTC:3(CLTA,B), AP1 complex, CLVS1,2
  3xCLTC:3(CLTA,B) = complex of 3 CLTA,B, 3 CLTC
  CLTA,B = any of CLTA, CLTB
  AP1 complex = complex of AP1M1,2, AP1S1,2,3, AP1B1, AP1G1
  AP1M1,2 = any of AP1M1, AP1M2
  AP1S1,2,3 = any of AP1S1, AP1S2, AP1S3
  CLVS1,2 = any of CLVS1, CLVS2
  CLAT:AP1:CLVS:PI(3,5)P2 = complex of PI(3,5)P2, CLAT:AP1:CLVS
References, PMID: 19651769

Step 8: AP1G2 binds HGS and CHMP2A
Reaction: HGS [cytosol] + CHMP2A [cytosol] + AP1G2 [Golgi membrane] -> AP1G2:HGS:CHMP2A [Golgi membrane]
AP-1 complex subunit gamma-like 2 (AP1G2) is an 87-kDa protein that is similar to gamma-adaptin (AP1G1), a large chain of the AP1 clathrin-associated adaptor complex, both in primary structure (60% amino acid identity) and domain organisation (Takatsu et al. 1998). AP1G2 can be viewed as a putative endosomal sorting and trafficking adaptor that is specifically required for degradative endocytic trafficking and may help in maintaining homeostasis of the multivesicular body (MVB) protein-sorting pathway. AP1G2 specifically interacts with the core ESCRT subunits hepatocyte growth factor-regulated tyrosine kinase substrate (HGS, aka HRS) and charged multivesicular body protein 2a (CHMP2A aka hVps2-1), involved in MVB processing (Doring et al. 2010).
AP1G2 is also able to bind the large envelope protein (surface protein S) of the hepatitis B virus (HBV), a protein that plays an important role in viral budding (Hartmann-Stuhler & Prange 2001). Disruption of this binding can inhibit virus production (Rost et al. 2006). Thus, AP1G2 may play a role in L-mediated processes of viral biogenesis or pathogenesis.
Where:
  AP1G2:HGS:CHMP2A = complex of HGS, CHMP2A, AP1G2
References, PMID: 16867982, 20708039, 9733768, 11333915

Genes (35): AP1B1, AP1G1, AP1G2, AP1M1, AP1M2, AP1S1, AP1S2, AP1S3, AP4B1, AP4E1, AP4M1, AP4S1, APP, ARF1, ARRB1, BLOC1S1, CHMP2A, CLTA, CLTB, CLTC, CLVS1, CLVS2, CTSZ, DNAJC6, DNASE2, DNM2, GNS, HGS, HSPA8, M6PR, SH3GL2, TXNDC5, VAMP2, VAMP7, VAMP8

Pathway: Lysosome Vesicle Biogenesis
Reactome R-HSA-432720

Part of: trans-Golgi Network Vesicle Budding

Proteins that have been synthesized, processed and sorted eventually reach the final steps of the secretory pathway. This pathway is responsible not only for proteins that are secreted from the cell but also enzymes and other resident proteins in the lumen of the ER, Golgi, and lysosomes as well as integral proteins transported in the vesicle membranes. Here the proteins in this secretory pathway are ultimately found in lysososmes.